ModelSEED biochemistry: reactions without an EC number (Published Model) (part 5 of 8)

1253 reactions.

ATP + 1,2-Diacyl-sn-glycerol (1-octadecanoyl,2-(9Z)-octadecenoyl, 18:0/18:1(9Z)) <=> ADP + H+ + 1-octadecanoyl,2-(9Z)-octadecenoyl-sn-glycerol 3-phosphate
  diacylglycerol kinase (18:0/18:1(9Z)), rxn34880; not balanced as written (CPDFORMERROR)
ATP + 1,2-Diacyl-sn-glycerol (1-octadecanoyl,2-(9Z)-octadecenoyl, 18:0/18:1(9Z)) <=> ADP + H+ + 1-octadecanoyl,2-(9Z)-octadecenoyl-sn-glycerol 3-phosphate
  diacylglycerol kinase (18:0/18:1(9Z)), chloroplast, rxn34881; also called diacylglycerol kinase (18:0/18:1(9Z)); not balanced as written (CPDFORMERROR); obsolete duplicate of rxn34880
ATP + 1,2-Diacyl-sn-glycerol (1,2-di-(11Z)-octadecenoyl, 18:1(11Z)/18:1(11Z)) <=> ADP + H+ + 1-(11Z)-octadecenoyl,2-(11Z)-octadecenoyl-sn-glycerol 3-phosphate
  diacylglycerol kinase (18:1(11Z)/18:1(11Z)), rxn34882; not balanced as written (CPDFORMERROR)
ATP + 1,2-Diacyl-sn-glycerol (1-(11Z)-octadecenoyl,2-hexadecanoyl, 18:1(11Z)/16:0) <=> ADP + H+ + 1-(11Z)-octadecenoyl,2-hexadecanoyl-sn-glycerol 3-phosphate
  diacylglycerol kinase (18:1(11Z)/16:0), rxn34883; not balanced as written (CPDFORMERROR)
ATP + 1,2-Diacyl-sn-glycerol (1-(11Z)-octadecenoyl,2-(9Z)-octadecenoyl, 18:1(11Z)/18:1(9Z)) <=> ADP + H+ + 1-(11Z)-octadecenoyl,2-(9Z)-octadecenoyl-sn-glycerol 3-phosphate
  diacylglycerol kinase (18:1(11Z)/18:1(9Z)), rxn34884; not balanced as written (CPDFORMERROR)
ATP + 1,2-Diacyl-sn-glycerol (1-(11Z)-octadecenoyl,2-(9Z)-octadecenoyl, 18:1(11Z)/18:1(9Z)) <=> ADP + H+ + 1-(11Z)-octadecenoyl,2-(9Z)-octadecenoyl-sn-glycerol 3-phosphate
  diacylglycerol kinase (18:1(11Z)/18:1(9Z)), chloroplast, rxn34885; also called diacylglycerol kinase (18:1(11Z)/18:1(9Z)); not balanced as written (CPDFORMERROR); obsolete duplicate of rxn34884
ATP + 1,2-Diacyl-sn-glycerol (1-(9Z)-octadecenoyl,2-hexadecanoyl, 18:1(9Z)/16:0) <=> ADP + H+ + 1-(9Z)-octadecenoyl,2-hexadecanoyl-sn-glycerol 3-phosphate
  diacylglycerol kinase (18:1(9Z)/16:0), rxn34886; not balanced as written (CPDFORMERROR)
ATP + 1,2-Diacyl-sn-glycerol (1-(9Z)-octadecenoyl,2-(9Z)-hexadecenoyl, 18:1(9Z)/16:1(9Z)) <=> ADP + H+ + 1-(9Z)-octadecenoyl,2-(9Z)-hexadecenoyl-sn-glycerol 3-phosphate
  diacylglycerol kinase (18:1(9Z)/16:1(9Z)), rxn34887; not balanced as written (CPDFORMERROR)
ATP + 1,2-Diacyl-sn-glycerol (1-(9Z)-octadecenoyl,2-(11Z)-octadecenoyl, 18:1(9Z)/18:1(11Z)) <=> ADP + H+ + 1-(9Z)-octadecenoyl,2-(11Z)-octadecenoyl-sn-glycerol 3-phosphate
  diacylglycerol kinase (18:1(9Z)/18:1(11Z)), rxn34888; not balanced as written (CPDFORMERROR)
ATP + 1,2-Diacyl-sn-glycerol (1-(9Z)-octadecenoyl,2-(11Z)-octadecenoyl, 18:1(9Z)/18:1(11Z)) <=> ADP + H+ + 1-(9Z)-octadecenoyl,2-(11Z)-octadecenoyl-sn-glycerol 3-phosphate
  diacylglycerol kinase (18:1(9Z)/18:1(11Z)), chloroplast, rxn34889; also called diacylglycerol kinase (18:1(9Z)/18:1(11Z)); not balanced as written (CPDFORMERROR); obsolete duplicate of rxn34888
ATP + 1,2-Diacyl-sn-glycerol (1,2-di-(9Z)-octadecenoyl, 18:1(9Z)/18:1(9Z)) <=> ADP + H+ + 1,2-di-(9Z)-octadecenoyl-sn-glycerol 3-phosphate
  diacylglycerol kinase (18:1(9Z)/18:1(9Z)), rxn34890; not balanced as written (CPDFORMERROR)
ATP + 1,2-Diacyl-sn-glycerol (1,2-di-(9Z)-octadecenoyl, 18:1(9Z)/18:1(9Z)) <=> ADP + H+ + 1,2-di-(9Z)-octadecenoyl-sn-glycerol 3-phosphate
  diacylglycerol kinase (18:1(9Z)/18:1(9Z)), chloroplast, rxn34891; also called diacylglycerol kinase (18:1(9Z)/18:1(9Z)); not balanced as written (CPDFORMERROR); obsolete duplicate of rxn34890
4 NADPH + O2 + Oxidizedferredoxin + Digalactosyldiacylglycerol (1-(9Z)-octadecenoyl,2-(7Z,10Z)-hexadecadienoyl, 18:1(9Z)/16:2(7Z,10Z)) <=> 2 H2O + 4 NADP + Reducedferredoxin + Digalactosyldiacylglycerol (1-(9Z)-octadecenoyl,2-(4Z,7Z,10Z)-hexadecatrienoyl, 18:1(9Z)/16:3(4Z,7Z,10Z))
  digalatcosyldiacylglycerol 16-carbon delta4-desaturase (18:1(9Z)/16:3(4Z,7Z,10Z)), rxn34892; not balanced as written (CPDFORMERROR)
4 NADPH + O2 + Oxidizedferredoxin + Digalactosyldiacylglycerol (1-(9Z,12Z)-octadecadienoyl,2-(7Z,10Z)-hexadecadienoyl, 18:2(9Z,12Z)/16:2(7Z,10Z)) <=> 2 H2O + 4 NADP + Reducedferredoxin + Digalactosyldiacylglycerol (1-(9Z,12Z)-octadecadienoyl,2-(4Z,7Z,10Z)-hexadecatrienoyl, 18:2(9Z,12Z)/16:3(4Z,7Z,10Z))
  digalatcosyldiacylglycerol 16-carbon delta4-desaturase (18:2(9Z,12Z)/16:3(4Z,7Z,10Z)), rxn34893; not balanced as written (CPDFORMERROR)
4 NADPH + O2 + Oxidizedferredoxin + Digalactosyldiacylglycerol (1-(9Z,12Z,15Z)-octadecatrienoyl,2-(7Z,10Z)-hexadecadienoyl, 18:3(9Z,12Z,15Z)/16:2(7Z,10Z)) <=> 2 H2O + 4 NADP + Reducedferredoxin + Digalactosyldiacylglycerol (1-(9Z,12Z,15Z)-octadecatrienoyl,2-(4Z,7Z,10Z)-hexadecatrienoyl, 18:3(9Z,12Z,15Z)/16:3(4Z,7Z,10Z))
  digalatcosyldiacylglycerol 16-carbon delta4-desaturase (18:3(9Z,12Z,15Z)/16:3(4Z,7Z,10Z)), rxn34894; not balanced as written (CPDFORMERROR)
4 NADPH + O2 + Oxidizedferredoxin + Digalactosyldiacylglycerol (1-(9Z,12Z,15Z)-octadecatrienoyl,2-(4Z,7Z,10Z)-hexadecatrienoyl, 18:3(9Z,12Z,15Z)/16:3(4Z,7Z,10Z)) <=> 2 H2O + 4 NADP + Reducedferredoxin + Digalactosyldiacylglycerol (1-(9Z,12Z,15Z)-octadecatrienoyl,2-(4Z,7Z,10Z,13Z)-hexadecatetraenoyl, 18:3(9Z,12Z,15Z)/16:4(4Z,7Z,10Z,13Z))
  digalatcosyldiacylglycerol 16-carbon delta4-desaturase (18:3(9Z,12Z,15Z)/16:4(4Z,7Z,10Z,13Z)), rxn34895; not balanced as written (CPDFORMERROR)
4 NADPH + O2 + Oxidizedferredoxin + Digalactosyldiacylglycerol (1-(9Z)-octadecenoyl,2-hexadecanoyl, 18:1(9Z)/16:0) <=> 2 H2O + 4 NADP + Reducedferredoxin + Digalactosyldiacylglycerol (1-(9Z)-octadecenoyl,2-(7Z)-hexadecenoyl, 18:1(9Z)/16:1(7Z))
  digalatcosyldiacylglycerol palmitate delta7-desaturase (18:1(9Z)/16:1(7Z)), rxn34896; not balanced as written (CPDFORMERROR)
4 NADPH + O2 + Oxidizedferredoxin + Digalactosyldiacylglycerol (1-(9Z,12Z)-octadecadienoyl,2-hexadecanoyl, 18:2(9Z,12Z)/16:0) <=> 2 H2O + 4 NADP + Reducedferredoxin + Digalactosyldiacylglycerol (1-(9Z,12Z)-octadecadienoyl,2-(7Z)-hexadecenoyl, 18:2(9Z,12Z)/16:1(7Z))
  digalatcosyldiacylglycerol palmitate delta7-desaturase (18:2(9Z,12Z)/16:1(7Z)), rxn34897; not balanced as written (CPDFORMERROR)
H2O + Digalactosyldiacylglycerol (1-(9Z)-octadecenoyl,2-hexadecanoyl, 18:1(9Z)/16:0) <=> Galactose + Monogalactosyldiacylglycerol (1-(9Z)-octadecenoyl,2-hexadecanoyl, 18:1(9Z)/16:0)
  digalactosyl-diacylglycerol galactohydrolase (18:1(9Z)/16:0), rxn34898; not balanced as written (CPDFORMERROR)
H2O + Digalactosyldiacylglycerol (1-(9Z)-octadecenoyl,2-(7Z)-hexadecenoyl, 18:1(9Z)/16:1(7Z)) <=> Galactose + Monogalactosyldiacylglycerol (1-(9Z)-octadecenoyl,2-(7Z)-hexadecenoyl, 18:1(9Z)/16:1(7Z))
  digalactosyl-diacylglycerol galactohydrolase (18:1(9Z)/16:1(7Z)), rxn34899; not balanced as written (CPDFORMERROR)
H2O + Digalactosyldiacylglycerol (1-(9Z)-octadecenoyl,2-(9Z)-hexadecenoyl, 18:1(9Z)/16:1(9Z)) <=> Galactose + Monogalactosyldiacylglycerol (1-(9Z)-octadecenoyl,2-(9Z)-hexadecenoyl, 18:1(9Z)/16:1(9Z))
  digalactosyl-diacylglycerol galactohydrolase (18:1(9Z)/16:1(9Z)), rxn34900; not balanced as written (CPDFORMERROR)
H2O + Digalactosyldiacylglycerol (1-(9Z)-octadecenoyl,2-(7Z,10Z)-hexadecadienoyl, 18:1(9Z)/16:2(7Z,10Z)) <=> Galactose + Monogalactosyldiacylglycerol (1-(9Z)-octadecenoyl,2-(7Z,10Z)-hexadecadienoyl, 18:1(9Z)/16:2(7Z,10Z))
  digalactosyl-diacylglycerol galactohydrolase (18:1(9Z)/16:2(7Z,10Z)), rxn34901; not balanced as written (CPDFORMERROR)
H2O + Digalactosyldiacylglycerol (1-(9Z)-octadecenoyl,2-(7Z,10Z,13Z)-hexadecatrienoyl, 18:1(9Z)/16:3(7Z,10Z,13Z)) <=> Galactose + Monogalactosyldiacylglycerol (1-(9Z)-octadecenoyl,2-(7Z,10Z,13Z)-hexadecatrienoyl, 18:1(9Z)/16:3(7Z,10Z,13Z))
  digalactosyl-diacylglycerol galactohydrolase (18:1(9Z)/16:3(7Z,10Z,13Z)), rxn34902; not balanced as written (CPDFORMERROR)
H2O + Digalactosyldiacylglycerol (1-(9Z,12Z)-octadecadienoyl,2-hexadecanoyl, 18:2(9Z,12Z)/16:0) <=> Galactose + Monogalactosyldiacylglycerol (1-(9Z,12Z)-octadecadienoyl,2-hexadecanoyl, 18:2(9Z,12Z)/16:0)
  digalactosyl-diacylglycerol galactohydrolase (18:2(9Z,12Z)/16:0), rxn34903; not balanced as written (CPDFORMERROR)
H2O + Digalactosyldiacylglycerol (1-(9Z,12Z)-octadecadienoyl,2-(7Z)-hexadecenoyl, 18:2(9Z,12Z)/16:1(7Z)) <=> Galactose + Monogalactosyldiacylglycerol (1-(9Z,12Z)-octadecadienoyl,2-(7Z)-hexadecenoyl, 18:2(9Z,12Z)/16:1(7Z))
  digalactosyl-diacylglycerol galactohydrolase (18:2(9Z,12Z)/16:1(7Z)), rxn34904; not balanced as written (CPDFORMERROR)
H2O + Digalactosyldiacylglycerol (1-(9Z,12Z)-octadecadienoyl,2-(9Z)-hexadecenoyl, 18:2(9Z,12Z)/16:1(9Z)) <=> Galactose + Monogalactosyldiacylglycerol (1-(9Z,12Z)-octadecadienoyl,2-(9Z)-hexadecenoyl, 18:2(9Z,12Z)/16:1(9Z))
  digalactosyl-diacylglycerol galactohydrolase (18:2(9Z,12Z)/16:1(9Z)), rxn34905; not balanced as written (CPDFORMERROR)
H2O + Digalactosyldiacylglycerol (1-(9Z,12Z)-octadecadienoyl,2-(7Z,10Z)-hexadecadienoyl, 18:2(9Z,12Z)/16:2(7Z,10Z)) <=> Galactose + Monogalactosyldiacylglycerol (1-(9Z,12Z)-octadecadienoyl,2-(7Z,10Z)-hexadecadienoyl, 18:2(9Z,12Z)/16:2(7Z,10Z))
  digalactosyl-diacylglycerol galactohydrolase (18:2(9Z,12Z)/16:2(7Z,10)), rxn34906; not balanced as written (CPDFORMERROR)
H2O + Digalactosyldiacylglycerol (1-(9Z,12Z)-octadecadienoyl,2-(4Z,7Z,10Z)-hexadecatrienoyl, 18:2(9Z,12Z)/16:3(4Z,7Z,10Z)) <=> Galactose + Monogalactosyldiacylglycerol (1-(9Z,12Z)-octadecadienoyl,2-(4Z,7Z,10Z)-hexadecatrienoyl, 18:2(9Z,12Z)/16:3(4Z,7Z,10Z))
  digalactosyl-diacylglycerol galactohydrolase (18:2(9Z,12Z)/16:3(4Z,7Z,10Z)), rxn34907; not balanced as written (CPDFORMERROR)
H2O + Digalactosyldiacylglycerol (1-(9Z,12Z)-octadecadienoyl,2-(7Z,10Z,13Z)-hexadecatrienoyl, 18:2(9Z,12Z)/16:3(7Z,10Z,13Z)) <=> Galactose + Monogalactosyldiacylglycerol (1-(9Z,12Z)-octadecadienoyl,2-(7Z,10Z,13Z)-hexadecatrienoyl, 18:2(9Z,12Z)/16:3(7Z,10Z,13Z))
  digalactosyl-diacylglycerol galactohydrolase (18:2(9Z,12Z)/16:3(7Z,10Z,13Z)), rxn34908; not balanced as written (CPDFORMERROR)
H2O + Digalactosyldiacylglycerol (1-(9Z,12Z,15Z)-octadecatrienoyl,2-hexadecanoyl, 18:3(9Z,12Z,15Z)/16:0) <=> Galactose + Monogalactosyldiacylglycerol (1-(9Z,12Z,15Z)-octadecatrienoyl,2-hexadecanoyl, 18:3(9Z,12Z,15Z)/16:0)
  digalactosyl-diacylglycerol galactohydrolase (18:3(9Z,12Z,15Z)/16:0), rxn34909; not balanced as written (CPDFORMERROR)
H2O + Digalactosyldiacylglycerol (1-(9Z,12Z,15Z)-octadecatrienoyl,2-(7Z,10Z)-hexadecadienoyl, 18:3(9Z,12Z,15Z)/16:2(7Z,10Z)) <=> Galactose + Monogalactosyldiacylglycerol (1-(9Z,12Z,15Z)-octadecatrienoyl,2-(7Z,10Z)-hexadecadienoyl, 18:3(9Z,12Z,15Z)/16:2(7Z,10Z))
  digalactosyl-diacylglycerol galactohydrolase (18:3(9Z,12Z,15Z)/16:2(7Z,10)), rxn34910; not balanced as written (CPDFORMERROR)
H2O + Digalactosyldiacylglycerol (1-(9Z,12Z,15Z)-octadecatrienoyl,2-(4Z,7Z,10Z)-hexadecatrienoyl, 18:3(9Z,12Z,15Z)/16:3(4Z,7Z,10Z)) <=> Galactose + Monogalactosyldiacylglycerol (1-(9Z,12Z,15Z)-octadecatrienoyl,2-(4Z,7Z,10Z)-hexadecatrienoyl, 18:3(9Z,12Z,15Z)/16:3(4Z,7Z,10Z))
  digalactosyl-diacylglycerol galactohydrolase (18:3(9Z,12Z,15Z)/16:3(4Z,7Z,10Z)), rxn34911; not balanced as written (CPDFORMERROR)
H2O + Digalactosyldiacylglycerol (1-(9Z,12Z,15Z)-octadecatrienoyl,2-(7Z,10Z,13Z)-hexadecatrienoyl, 18:3(9Z,12Z,15Z)/16:3(7Z,10Z,13Z)) <=> Galactose + Monogalactosyldiacylglycerol (1-(9Z,12Z,15Z)-octadecatrienoyl,2-(7Z,10Z,13Z)-hexadecatrienoyl, 18:3(9Z,12Z,15Z)/16:3(7Z,10Z,13Z))
  digalactosyl-diacylglycerol galactohydrolase (18:3(9Z,12Z,15Z)/16:3(7Z,10Z,13Z)), rxn34912; not balanced as written (CPDFORMERROR)
H2O + Digalactosyldiacylglycerol (1-(9Z,12Z,15Z)-octadecatrienoyl,2-(4Z,7Z,10Z,13Z)-hexadecatetraenoyl, 18:3(9Z,12Z,15Z)/16:4(4Z,7Z,10Z,13Z)) <=> Galactose + Monogalactosyldiacylglycerol (1-(9Z,12Z,15Z)-octadecatrienoyl,2-(4Z,7Z,10Z,13Z)-hexadecatetraenoyl, 18:3(9Z,12Z,15Z)/16:4(4Z,7Z,10Z,13Z))
  digalactosyl-diacylglycerol galactohydrolase (18:3(9Z,12Z,15Z)/16:4(4Z,7Z,10Z,13Z)), rxn34913; not balanced as written (CPDFORMERROR)
UDP-galactose + Monogalactosyldiacylglycerol (1-(9Z)-octadecenoyl,2-hexadecanoyl, 18:1(9Z)/16:0) <=> UDP + H+ + Digalactosyldiacylglycerol (1-(9Z)-octadecenoyl,2-hexadecanoyl, 18:1(9Z)/16:0)
  digalactosyldiacylglycerol synthase (18:1(9Z)/16:0), rxn34914; not balanced as written (CPDFORMERROR)
UDP-galactose + Monogalactosyldiacylglycerol (1-(9Z)-octadecenoyl,2-(9Z)-hexadecenoyl, 18:1(9Z)/16:1(9Z)) <=> UDP + H+ + Digalactosyldiacylglycerol (1-(9Z)-octadecenoyl,2-(9Z)-hexadecenoyl, 18:1(9Z)/16:1(9Z))
  digalactosyldiacylglycerol synthase (18:1(9Z)/16:1(9Z)), rxn34915; not balanced as written (CPDFORMERROR)
4 NADPH + O2 + Oxidizedferredoxin + Digalactosyldiacylglycerol (1-(9Z)-octadecenoyl,2-(7Z,10Z)-hexadecadienoyl, 18:1(9Z)/16:2(7Z,10Z)) <=> 2 H2O + 4 NADP + Reducedferredoxin + Digalactosyldiacylglycerol (1-(9Z)-octadecenoyl,2-(7Z,10Z,13Z)-hexadecatrienoyl, 18:1(9Z)/16:3(7Z,10Z,13Z))
  omega-3 desaturase (18:1(9Z)/16:3(7Z,10Z,13Z)) (DGDG), rxn34916; not balanced as written (CPDFORMERROR)
4 NADPH + O2 + Oxidizedferredoxin + Digalactosyldiacylglycerol (1-(9Z,12Z)-octadecadienoyl,2-(7Z,10Z)-hexadecadienoyl, 18:2(9Z,12Z)/16:2(7Z,10Z)) <=> 2 H2O + 4 NADP + Reducedferredoxin + Digalactosyldiacylglycerol (1-(9Z,12Z)-octadecadienoyl,2-(7Z,10Z,13Z)-hexadecatrienoyl, 18:2(9Z,12Z)/16:3(7Z,10Z,13Z))
  omega-3 desaturase (18:2(9Z,12Z)/16:3(7Z,10Z,13Z)) (DGDG), rxn34917; not balanced as written (CPDFORMERROR)
4 NADPH + O2 + Oxidizedferredoxin + Digalactosyldiacylglycerol (1-(9Z,12Z)-octadecadienoyl,2-hexadecanoyl, 18:2(9Z,12Z)/16:0) <=> 2 H2O + 4 NADP + Reducedferredoxin + Digalactosyldiacylglycerol (1-(9Z,12Z,15Z)-octadecatrienoyl,2-hexadecanoyl, 18:3(9Z,12Z,15Z)/16:0)
  omega-3 desaturase (18:3(9Z,12Z,15Z)/16:0) (DGDG), rxn34918; not balanced as written (CPDFORMERROR)
4 NADPH + O2 + Oxidizedferredoxin + Digalactosyldiacylglycerol (1-(9Z,12Z)-octadecadienoyl,2-(7Z,10Z)-hexadecadienoyl, 18:2(9Z,12Z)/16:2(7Z,10Z)) <=> 2 H2O + 4 NADP + Reducedferredoxin + Digalactosyldiacylglycerol (1-(9Z,12Z,15Z)-octadecatrienoyl,2-(7Z,10Z)-hexadecadienoyl, 18:3(9Z,12Z,15Z)/16:2(7Z,10Z))
  omega-3 desaturase (18:3(9Z,12Z,15Z)/16:2(7Z,10Z)) (DGDG), rxn34919; not balanced as written (CPDFORMERROR)
4 NADPH + O2 + Oxidizedferredoxin + Digalactosyldiacylglycerol (1-(9Z,12Z)-octadecadienoyl,2-(4Z,7Z,10Z)-hexadecatrienoyl, 18:2(9Z,12Z)/16:3(4Z,7Z,10Z)) <=> 2 H2O + 4 NADP + Reducedferredoxin + Digalactosyldiacylglycerol (1-(9Z,12Z,15Z)-octadecatrienoyl,2-(4Z,7Z,10Z)-hexadecatrienoyl, 18:3(9Z,12Z,15Z)/16:3(4Z,7Z,10Z))
  omega-3 desaturase (18:3(9Z,12Z,15Z)/16:3(4Z,7Z,10Z)) (DGDG), rxn34920; not balanced as written (CPDFORMERROR)
4 NADPH + O2 + Oxidizedferredoxin + Digalactosyldiacylglycerol (1-(9Z,12Z)-octadecadienoyl,2-(7Z,10Z,13Z)-hexadecatrienoyl, 18:2(9Z,12Z)/16:3(7Z,10Z,13Z)) <=> 2 H2O + 4 NADP + Reducedferredoxin + Digalactosyldiacylglycerol (1-(9Z,12Z,15Z)-octadecatrienoyl,2-(7Z,10Z,13Z)-hexadecatrienoyl, 18:3(9Z,12Z,15Z)/16:3(7Z,10Z,13Z))
  omega-3 desaturase (18:3(9Z,12Z,15Z)/16:3(7Z,10Z,13Z)) (DGDG), rxn34921; not balanced as written (CPDFORMERROR)
4 NADPH + O2 + Oxidizedferredoxin + Digalactosyldiacylglycerol (1-(9Z,12Z,15Z)-octadecatrienoyl,2-(7Z,10Z)-hexadecadienoyl, 18:3(9Z,12Z,15Z)/16:2(7Z,10Z)) <=> 2 H2O + 4 NADP + Reducedferredoxin + Digalactosyldiacylglycerol (1-(9Z,12Z,15Z)-octadecatrienoyl,2-(7Z,10Z,13Z)-hexadecatrienoyl, 18:3(9Z,12Z,15Z)/16:3(7Z,10Z,13Z))
  omega-3 desaturase (18:3(9Z,12Z,15Z)/16:3(7Z,10Z,13Z)) (DGDG), rxn34922; not balanced as written (CPDFORMERROR)
4 NADPH + O2 + Oxidizedferredoxin + Digalactosyldiacylglycerol (1-(9Z,12Z,15Z)-octadecatrienoyl,2-(7Z,10Z,13Z)-hexadecatrienoyl, 18:3(9Z,12Z,15Z)/16:3(7Z,10Z,13Z)) <=> 2 H2O + 4 NADP + Reducedferredoxin + Digalactosyldiacylglycerol (1-(9Z,12Z,15Z)-octadecatrienoyl,2-(4Z,7Z,10Z,13Z)-hexadecatetraenoyl, 18:3(9Z,12Z,15Z)/16:4(4Z,7Z,10Z,13Z))
  omega-3 desaturase (18:3(9Z,12Z,15Z)/16:4(4Z,7Z,10Z,13Z)) (DGDG), rxn34923; not balanced as written (CPDFORMERROR)
4 NADPH + O2 + Oxidizedferredoxin + Digalactosyldiacylglycerol (1-(9Z)-octadecenoyl,2-(7Z)-hexadecenoyl, 18:1(9Z)/16:1(7Z)) <=> 2 H2O + 4 NADP + Reducedferredoxin + Digalactosyldiacylglycerol (1-(9Z)-octadecenoyl,2-(7Z,10Z)-hexadecadienoyl, 18:1(9Z)/16:2(7Z,10Z))
  omega-6 desaturase (18:1(9Z)/16:2(7Z,10Z)) (DGDG), rxn34924; not balanced as written (CPDFORMERROR)
4 NADPH + O2 + Oxidizedferredoxin + Digalactosyldiacylglycerol (1-(9Z)-octadecenoyl,2-hexadecanoyl, 18:1(9Z)/16:0) <=> 2 H2O + 4 NADP + Reducedferredoxin + Digalactosyldiacylglycerol (1-(9Z,12Z)-octadecadienoyl,2-hexadecanoyl, 18:2(9Z,12Z)/16:0)
  omega-6 desaturase (18:2(9Z,12Z)/16:0) (DGDG), rxn34925; not balanced as written (CPDFORMERROR)
4 NADPH + O2 + Oxidizedferredoxin + Digalactosyldiacylglycerol (1-(9Z)-octadecenoyl,2-(7Z)-hexadecenoyl, 18:1(9Z)/16:1(7Z)) <=> 2 H2O + 4 NADP + Reducedferredoxin + Digalactosyldiacylglycerol (1-(9Z,12Z)-octadecadienoyl,2-(7Z)-hexadecenoyl, 18:2(9Z,12Z)/16:1(7Z))
  omega-6 desaturase (18:2(9Z,12Z)/16:1(7Z)) (DGDG), rxn34926; not balanced as written (CPDFORMERROR)
4 NADPH + O2 + Oxidizedferredoxin + Digalactosyldiacylglycerol (1-(9Z)-octadecenoyl,2-(9Z)-hexadecenoyl, 18:1(9Z)/16:1(9Z)) <=> 2 H2O + 4 NADP + Reducedferredoxin + Digalactosyldiacylglycerol (1-(9Z,12Z)-octadecadienoyl,2-(9Z)-hexadecenoyl, 18:2(9Z,12Z)/16:1(9Z))
  omega-6 desaturase (18:2(9Z,12Z)/16:1(9Z)) (DGDG), rxn34927; not balanced as written (CPDFORMERROR)
4 NADPH + O2 + Oxidizedferredoxin + Digalactosyldiacylglycerol (1-(9Z)-octadecenoyl,2-(7Z,10Z)-hexadecadienoyl, 18:1(9Z)/16:2(7Z,10Z)) <=> 2 H2O + 4 NADP + Reducedferredoxin + Digalactosyldiacylglycerol (1-(9Z,12Z)-octadecadienoyl,2-(7Z,10Z)-hexadecadienoyl, 18:2(9Z,12Z)/16:2(7Z,10Z))
  omega-6 desaturase (18:2(9Z,12Z)/16:2(7Z,10Z)) (DGDG), rxn34928; not balanced as written (CPDFORMERROR)
4 NADPH + O2 + Oxidizedferredoxin + Digalactosyldiacylglycerol (1-(9Z,12Z)-octadecadienoyl,2-(7Z)-hexadecenoyl, 18:2(9Z,12Z)/16:1(7Z)) <=> 2 H2O + 4 NADP + Reducedferredoxin + Digalactosyldiacylglycerol (1-(9Z,12Z)-octadecadienoyl,2-(7Z,10Z)-hexadecadienoyl, 18:2(9Z,12Z)/16:2(7Z,10Z))
  omega-6 desaturase (18:2(9Z,12Z)/16:2(7Z,10Z)) (DGDG), rxn34929; not balanced as written (CPDFORMERROR)
4 NADPH + O2 + Oxidizedferredoxin + Digalactosyldiacylglycerol (1-(9Z)-octadecenoyl,2-(4Z,7Z,10Z)-hexadecatrienoyl, 18:1(9Z)/16:3(4Z,7Z,10Z)) <=> 2 H2O + 4 NADP + Reducedferredoxin + Digalactosyldiacylglycerol (1-(9Z,12Z)-octadecadienoyl,2-(4Z,7Z,10Z)-hexadecatrienoyl, 18:2(9Z,12Z)/16:3(4Z,7Z,10Z))
  omega-6 desaturase (18:2(9Z,12Z)/16:3(4Z,7Z,10Z)), rxn34930; not balanced as written (CPDFORMERROR)
4 NADPH + O2 + Oxidizedferredoxin + Digalactosyldiacylglycerol (1-(9Z)-octadecenoyl,2-(7Z,10Z,13Z)-hexadecatrienoyl, 18:1(9Z)/16:3(7Z,10Z,13Z)) <=> 2 H2O + 4 NADP + Reducedferredoxin + Digalactosyldiacylglycerol (1-(9Z,12Z)-octadecadienoyl,2-(7Z,10Z,13Z)-hexadecatrienoyl, 18:2(9Z,12Z)/16:3(7Z,10Z,13Z))
  omega-6 desaturase (18:2(9Z,12Z)/16:3(7Z,10Z,13Z)) (DGDG), rxn34931; not balanced as written (CPDFORMERROR)
2 NADH + O2 + 2 H+ + diacylglyceryl-N,N,N-trimethylhomoserine (16:0/18:2(9Z,12Z)) <=> 2 H2O + 2 NAD + diacylglyceryl-N,N,N-trimethylhomoserine (16:0/18:3(5Z,9Z,12Z))
  delta5 desaturase (16:0/18:3(5Z,9Z,12Z)), rxn34932; not balanced as written (CPDFORMERROR)
2 NADH + O2 + 2 H+ + diacylglyceryl-N,N,N-trimethylhomoserine (18:1(11Z)/18:2(9Z,12Z)) <=> 2 H2O + 2 NAD + diacylglyceryl-N,N,N-trimethylhomoserine (18:1(11Z)/18:3(5Z,9Z,12Z))
  delta5 desaturase (18:1(11Z)/18:3(5Z,9Z,12Z)) (DGTS), rxn34933; not balanced as written (CPDFORMERROR)
2 NADH + O2 + 2 H+ + diacylglyceryl-N,N,N-trimethylhomoserine (18:1(9Z)/18:2(9Z,12Z)) <=> 2 H2O + 2 NAD + diacylglyceryl-N,N,N-trimethylhomoserine (18:1(9Z)/18:3(5Z,9Z,12Z))
  delta5 desaturase (18:1(9Z)/18:3(5Z,9Z,12Z)) (DGTS), rxn34934; not balanced as written (CPDFORMERROR)
2 NADH + O2 + 2 H+ + diacylglyceryl-N,N,N-trimethylhomoserine (18:2(9Z,12Z)/18:2(9Z,12Z)) <=> 2 H2O + 2 NAD + diacylglyceryl-N,N,N-trimethylhomoserine (18:2(9Z,12Z)/18:3(5Z,9Z,12Z))
  delta5 desaturase (18:2(9Z,12Z)/18:3(5Z,9Z,12Z)), rxn34935; not balanced as written (CPDFORMERROR)
2 NADH + O2 + 2 H+ + diacylglyceryl-N,N,N-trimethylhomoserine (16:0/18:1(9Z)) <=> 2 H2O + 2 NAD + diacylglyceryl-N,N,N-trimethylhomoserine (16:0/18:2(9Z,12Z))
  oleate desaturase (16:0/18:2(9Z,12Z)), rxn34936; not balanced as written (CPDFORMERROR)
2 NADH + O2 + 2 H+ + diacylglyceryl-N,N,N-trimethylhomoserine (16:0/18:3(5Z,9Z,12Z)) <=> 2 H2O + 2 NAD + diacylglyceryl-N,N,N-trimethylhomoserine (16:0/18:4(5Z,9Z,12Z,15Z))
  linoleate desaturase (16:0/18:4(5Z,9Z,12Z,15Z)), rxn34937; not balanced as written (CPDFORMERROR)
2 NADH + O2 + 2 H+ + diacylglyceryl-N,N,N-trimethylhomoserine (18:1(11Z)/18:1(9Z)) <=> 2 H2O + 2 NAD + diacylglyceryl-N,N,N-trimethylhomoserine (18:1(11Z)/18:2(9Z,12Z))
  oleate desaturase (18:1(11Z)/18:2(9Z,12Z)) (DGTS), rxn34938; not balanced as written (CPDFORMERROR)
2 NADH + O2 + 2 H+ + diacylglyceryl-N,N,N-trimethylhomoserine (18:1(11Z)/18:3(5Z,9Z,12Z)) <=> 2 H2O + 2 NAD + diacylglyceryl-N,N,N-trimethylhomoserine (18:1(11Z)/18:4(5Z,9Z,12Z,15Z))
  linoleate desaturase (18:1(11Z)/18:4(5Z,9Z,12Z,15Z)) (DGTS), rxn34939; not balanced as written (CPDFORMERROR)
2 NADH + O2 + 2 H+ + diacylglyceryl-N,N,N-trimethylhomoserine (18:1(9Z)/18:1(9Z)) <=> 2 H2O + 2 NAD + diacylglyceryl-N,N,N-trimethylhomoserine (18:1(9Z)/18:2(9Z,12Z))
  oleate desaturase (18:1(9Z)/18:2(9Z,12Z)) (DGTS), rxn34940; not balanced as written (CPDFORMERROR)
2 NADH + O2 + 2 H+ + diacylglyceryl-N,N,N-trimethylhomoserine (18:1(9Z)/18:3(5Z,9Z,12Z)) <=> 2 H2O + 2 NAD + diacylglyceryl-N,N,N-trimethylhomoserine (18:1(9Z)/18:4(5Z,9Z,12Z,15Z))
  linoleate desaturase (18:1(9Z)/18:4(5Z,9Z,12Z,15Z)) (DGTS), rxn34941; not balanced as written (CPDFORMERROR)
2 NADH + O2 + 2 H+ + diacylglyceryl-N,N,N-trimethylhomoserine (18:1(9Z)/18:1(11Z)) <=> 2 H2O + 2 NAD + diacylglyceryl-N,N,N-trimethylhomoserine (18:2(9Z,12Z)/18:1(11Z))
  oleate desaturase (18:2(9Z,12Z)/18:1(11Z)), rxn34942; not balanced as written (CPDFORMERROR)
2 NADH + O2 + 2 H+ + diacylglyceryl-N,N,N-trimethylhomoserine (18:1(9Z)/18:1(9Z)) <=> 2 H2O + 2 NAD + diacylglyceryl-N,N,N-trimethylhomoserine (18:2(9Z,12Z)/18:1(9Z))
  oleate desaturase (18:2(9Z,12Z)/18:1(9Z)), rxn34943; not balanced as written (CPDFORMERROR)
2 NADH + O2 + 2 H+ + diacylglyceryl-N,N,N-trimethylhomoserine (18:2(9Z,12Z)/18:1(9Z)) <=> 2 H2O + 2 NAD + diacylglyceryl-N,N,N-trimethylhomoserine (18:2(9Z,12Z)/18:2(9Z,12Z))
  oleate desaturase (18:2(9Z,12Z)/18:2(9Z,12Z)), rxn34944; not balanced as written (CPDFORMERROR)
2 NADH + O2 + 2 H+ + diacylglyceryl-N,N,N-trimethylhomoserine (18:1(9Z)/18:2(9Z,12Z)) <=> 2 H2O + 2 NAD + diacylglyceryl-N,N,N-trimethylhomoserine (18:2(9Z,12Z)/18:2(9Z,12Z))
  oleate desaturase (18:2(9Z,12Z)/18:2(9Z,12Z)), rxn34945; not balanced as written (CPDFORMERROR)
2 NADH + O2 + 2 H+ + diacylglyceryl-N,N,N-trimethylhomoserine (18:1(9Z)/18:3(5Z,9Z,12Z)) <=> 2 H2O + 2 NAD + diacylglyceryl-N,N,N-trimethylhomoserine (18:2(9Z,12Z)/18:3(5Z,9Z,12Z))
  oleate desaturase (18:2(9Z,12Z)/18:3(5Z,9Z,12Z)) (DGTS), rxn34946; not balanced as written (CPDFORMERROR)
2 NADH + O2 + 2 H+ + diacylglyceryl-N,N,N-trimethylhomoserine (18:1(9Z)/18:4(5Z,9Z,12Z,15Z)) <=> 2 H2O + 2 NAD + diacylglyceryl-N,N,N-trimethylhomoserine (18:2(9Z,12Z)/18:4(5Z,9Z,12Z,15Z))
  linoleate desaturase (18:2(9Z,12Z)/18:4(5Z,9Z,12Z,15Z)), rxn34947; not balanced as written (CPDFORMERROR)
2 NADH + O2 + 2 H+ + diacylglyceryl-N,N,N-trimethylhomoserine (18:2(9Z,12Z)/18:3(5Z,9Z,12Z)) <=> 2 H2O + 2 NAD + diacylglyceryl-N,N,N-trimethylhomoserine (18:2(9Z,12Z)/18:4(5Z,9Z,12Z,15Z))
  oleate desaturase (18:2(9Z,12Z)/18:4(5Z,9Z,12Z,15Z)), rxn34948; not balanced as written (CPDFORMERROR)
2 NADH + O2 + 2 H+ + diacylglyceryl-N,N,N-trimethylhomoserine (18:2(9Z,12Z)/18:1(11Z)) <=> 2 H2O + 2 NAD + diacylglyceryl-N,N,N-trimethylhomoserine (18:3(9Z,12Z,15Z)/18:1(11Z))
  linoleate desaturase (18:3(9Z,12Z,15Z)/18:1(11Z)), rxn34949; not balanced as written (CPDFORMERROR)
2 NADH + O2 + 2 H+ + diacylglyceryl-N,N,N-trimethylhomoserine (18:2(9Z,12Z)/18:1(9Z)) <=> 2 H2O + 2 NAD + diacylglyceryl-N,N,N-trimethylhomoserine (18:3(9Z,12Z,15Z)/18:1(9Z))
  linoleate desaturase (18:3(9Z,12Z,15Z)/18:1(9Z)), rxn34950; not balanced as written (CPDFORMERROR)
2 NADH + O2 + 2 H+ + diacylglyceryl-N,N,N-trimethylhomoserine (18:2(9Z,12Z)/18:3(5Z,9Z,12Z)) <=> 2 H2O + 2 NAD + diacylglyceryl-N,N,N-trimethylhomoserine (18:3(9Z,12Z,15Z)/18:3(5Z,9Z,12Z))
  linoleate desaturase (18:3(9Z,12Z,15Z)/18:3(5Z,9Z,12Z)), rxn34951; not balanced as written (CPDFORMERROR)
2 NADH + O2 + 2 H+ + diacylglyceryl-N,N,N-trimethylhomoserine (18:2(9Z,12Z)/18:4(5Z,9Z,12Z,15Z)) <=> 2 H2O + 2 NAD + diacylglyceryl-N,N,N-trimethylhomoserine (18:3(9Z,12Z,15Z)/18:4(5Z,9Z,12Z,15Z))
  linoleate desaturase (18:3(9Z,12Z,15Z)/18:4(5Z,9Z,12Z,15Z)), rxn34952; not balanced as written (CPDFORMERROR)
2 NADH + O2 + 2 H+ + diacylglyceryl-N,N,N-trimethylhomoserine (18:3(9Z,12Z,15Z)/18:3(5Z,9Z,12Z)) <=> 2 H2O + 2 NAD + diacylglyceryl-N,N,N-trimethylhomoserine (18:3(9Z,12Z,15Z)/18:4(5Z,9Z,12Z,15Z))
  linoleate desaturase (18:3(9Z,12Z,15Z)/18:4(5Z,9Z,12Z,15Z)), rxn34953; not balanced as written (CPDFORMERROR)
ATP + CoA + octadecenoate (18:1(9Z)) <=> PPi + AMP + Oleoyl-CoA
  long-chain acyl-CoA synthetase (18:1(9Z)), rxn34955; not balanced as written (CPDFORMERROR)
ATP + CoA + octadecenoate <=> PPi + AMP + (11Z)-octadecenoyl-coa
  long-chain acyl-CoA synthetase (18:1(11Z)), rxn34956; not balanced as written (CPDFORMERROR)
Glycerol-3-phosphate + octadecanoyl-CoA <=> CoA + 1-octadecanoyl-sn-glycerol 3-phosphate
  glycerol-3-phosphate: acyl-coa acyltransferase (18:0), rxn34958; not balanced as written (CPDFORMERROR)
Glycerol-3-phosphate + (11Z)-octadecenoyl-coa <=> CoA + 1-octadec-11-enoyl-sn-glycerol 3-phosphate
  glycerol-3-phosphate: acyl-coa acyltransferase (18:1(11Z)), rxn34960; not balanced as written (CPDFORMERROR)
Glycerol-3-phosphate + Oleoyl-CoA <=> CoA + 1-octadec-9-enoyl-sn-glycerol 3-phosphate
  glycerol-3-phosphate: acyl-coa acyltransferase (18:1(9Z)), rxn34961; not balanced as written (CPDFORMERROR)
Glycerol-3-phosphate + cis-octadec-9-enoyl-[acyl-carrier protein] ((9Z)-n-C18:1) <=> ACP + 1-octadec-9-enoyl-sn-glycerol 3-phosphate
  glycerol-3-phosphate acyltransferase ((9Z)-C18:1), rxn34962; not balanced as written (CPDFORMERROR)
2 H+ + Glycerol-3-phosphate + cis-octadec-11-enoyl-[acyl-carrier protein] <=> ACP + 1-octadec-11-enoyl-sn-glycerol 3-phosphate
  glycerol-3-phosphate acyltransferase ((11Z)-C18:1), rxn34963; not balanced as written (CI:-2)
H2O + 1-monoacylglycerol (16:0) <=> H+ + Glycerol + Palmitate
  1-acylglycerol acylhydrolase (16:0), rxn34964; not balanced as written (CPDFORMERROR)
H2O + 1-monoacylglycerol (18:0) <=> H+ + Glycerol + ocdca
  1-acylglycerol acylhydrolase (18:0), rxn34965; not balanced as written (CPDFORMERROR)
H2O + 1-monoacylglycerol (18:1(11Z)) <=> H+ + Glycerol + octadecenoate
  1-acylglycerol acylhydrolase (18:1(11Z)), rxn34966; not balanced as written (CPDFORMERROR)
H2O + 1-monoacylglycerol (18:1(9Z)) <=> H+ + Glycerol + octadecenoate (18:1(9Z))
  1-acylglycerol acylhydrolase (18:1(9Z)), rxn34967; not balanced as written (CPDFORMERROR)
4 NADPH + O2 + Oxidizedferredoxin + Monogalactosyldiacylglycerol (1-(9Z)-octadecenoyl,2-(7Z,10Z,13Z)-hexadecatrienoyl, 18:1(9Z)/16:3(7Z,10Z,13Z)) <=> 2 H2O + 4 NADP + Reducedferredoxin + Monogalactosyldiacylglycerol (1-(9Z)-octadecenoyl,2-(4Z,7Z,10Z,13Z)-hexadecatetraenoyl, 18:1(9Z)/16:4(4Z,7Z,10Z,13Z))
  monogalatcosyldiacylglycerol 16-carbon delta4-desaturase (18:1(9Z)/16:4(4Z,7Z,10Z,13Z)), rxn34968; not balanced as written (CPDFORMERROR)
4 NADPH + O2 + Oxidizedferredoxin + Monogalactosyldiacylglycerol (1-(9Z,12Z)-octadecadienoyl,2-(7Z,10Z)-hexadecadienoyl, 18:2(9Z,12Z)/16:2(7Z,10Z)) <=> 2 H2O + 4 NADP + Reducedferredoxin + Monogalactosyldiacylglycerol (1-(9Z,12Z)-octadecadienoyl,2-(4Z,7Z,10Z)-hexadecatrienoyl, 18:2(9Z,12Z)/16:3(4Z,7Z,10Z))
  monogalatcosyldiacylglycerol 16-carbon delta4-desaturase (18:2(9Z,12Z)/16:3(4Z,7Z,10Z)), rxn34969; not balanced as written (CPDFORMERROR)
4 NADPH + O2 + Oxidizedferredoxin + Monogalactosyldiacylglycerol (1-(9Z,12Z)-octadecadienoyl,2-(7Z,10Z,13Z)-hexadecatrienoyl, 18:2(9Z,12Z)/16:3(7Z,10Z,13Z)) <=> 2 H2O + 4 NADP + Reducedferredoxin + Monogalactosyldiacylglycerol (1-(9Z,12Z)-octadecadienoyl,2-(4Z,7Z,10Z,13Z)-hexadecatetraenoyl, 18:2(9Z,12Z)/16:4(4Z,7Z,10Z,13Z))
  monogalatcosyldiacylglycerol 16-carbon delta4-desaturase (18:2(9Z,12Z)/16:4(4Z,7Z,10Z,13Z)), rxn34970; not balanced as written (CPDFORMERROR)
4 NADPH + O2 + Oxidizedferredoxin + Monogalactosyldiacylglycerol (1-(9Z,12Z,15Z)-octadecatrienoyl,2-(7Z,10Z)-hexadecadienoyl, 18:3(9Z,12Z,15Z)/16:2(7Z,10Z)) <=> 2 H2O + 4 NADP + Reducedferredoxin + Monogalactosyldiacylglycerol (1-(9Z,12Z,15Z)-octadecatrienoyl,2-(4Z,7Z,10Z)-hexadecatrienoyl, 18:3(9Z,12Z,15Z)/16:3(4Z,7Z,10Z))
  monogalatcosyldiacylglycerol 16-carbon delta4-desaturase (18:3(9Z,12Z,15Z)/16:3(4Z,7Z,10Z)), rxn34971; not balanced as written (CPDFORMERROR)
4 NADPH + O2 + Oxidizedferredoxin + Monogalactosyldiacylglycerol (1-(9Z,12Z,15Z)-octadecatrienoyl,2-(4Z,7Z,10Z)-hexadecatrienoyl, 18:3(9Z,12Z,15Z)/16:3(4Z,7Z,10Z)) <=> 2 H2O + 4 NADP + Reducedferredoxin + Monogalactosyldiacylglycerol (1-(9Z,12Z,15Z)-octadecatrienoyl,2-(4Z,7Z,10Z,13Z)-hexadecatetraenoyl, 18:3(9Z,12Z,15Z)/16:4(4Z,7Z,10Z,13Z))
  monogalatcosyldiacylglycerol 16-carbon delta4-desaturase (18:3(9Z,12Z,15Z)/16:4(4Z,7Z,10Z,13Z)), rxn34972; not balanced as written (CPDFORMERROR)
4 NADPH + O2 + Oxidizedferredoxin + Monogalactosyldiacylglycerol (1-(9Z)-octadecenoyl,2-hexadecanoyl, 18:1(9Z)/16:0) <=> 2 H2O + 4 NADP + Reducedferredoxin + Monogalactosyldiacylglycerol (1-(9Z)-octadecenoyl,2-(7Z)-hexadecenoyl, 18:1(9Z)/16:1(7Z))
  monogalatcosyldiacylglycerol palmitate delta7-desaturase (18:1(9Z)/16:1(7Z)), rxn34973; not balanced as written (CPDFORMERROR)
4 NADPH + O2 + Oxidizedferredoxin + Monogalactosyldiacylglycerol (1-(9Z,12Z)-octadecadienoyl,2-hexadecanoyl, 18:2(9Z,12Z)/16:0) <=> 2 H2O + 4 NADP + Reducedferredoxin + Monogalactosyldiacylglycerol (1-(9Z,12Z)-octadecadienoyl,2-(7Z)-hexadecenoyl, 18:2(9Z,12Z)/16:1(7Z))
  monogalatcosyldiacylglycerol palmitate delta7-desaturase (18:2(9Z,12Z)/16:1(7Z)), rxn34974; not balanced as written (CPDFORMERROR)
UDP-galactose + 1,2-Diacyl-sn-glycerol (1-(9Z)-octadecenoyl,2-hexadecanoyl, 18:1(9Z)/16:0) <=> UDP + H+ + Monogalactosyldiacylglycerol (1-(9Z)-octadecenoyl,2-hexadecanoyl, 18:1(9Z)/16:0)
  monogalactosyldiacylglycerol synthase (18:1(9Z)/16:0), rxn34975; not balanced as written (CPDFORMERROR)
UDP-galactose + 1,2-Diacyl-sn-glycerol (1-(9Z)-octadecenoyl,2-(9Z)-hexadecenoyl, 18:1(9Z)/16:1(9Z)) <=> UDP + H+ + Monogalactosyldiacylglycerol (1-(9Z)-octadecenoyl,2-(9Z)-hexadecenoyl, 18:1(9Z)/16:1(9Z))
  monogalactosyldiacylglycerol synthase (18:1(9Z)/16:1(9Z)), rxn34976; not balanced as written (CPDFORMERROR)
4 NADPH + O2 + Oxidizedferredoxin + Monogalactosyldiacylglycerol (1-(9Z)-octadecenoyl,2-(7Z,10Z)-hexadecadienoyl, 18:1(9Z)/16:2(7Z,10Z)) <=> 2 H2O + 4 NADP + Reducedferredoxin + Monogalactosyldiacylglycerol (1-(9Z)-octadecenoyl,2-(7Z,10Z,13Z)-hexadecatrienoyl, 18:1(9Z)/16:3(7Z,10Z,13Z))
  omega-3 desaturase (18:1(9Z)/16:3(7Z,10Z,13Z)) (MGDG), rxn34977; not balanced as written (CPDFORMERROR)
4 NADPH + O2 + Oxidizedferredoxin + Monogalactosyldiacylglycerol (1-(9Z,12Z)-octadecadienoyl,2-(7Z,10Z)-hexadecadienoyl, 18:2(9Z,12Z)/16:2(7Z,10Z)) <=> 2 H2O + 4 NADP + Reducedferredoxin + Monogalactosyldiacylglycerol (1-(9Z,12Z)-octadecadienoyl,2-(7Z,10Z,13Z)-hexadecatrienoyl, 18:2(9Z,12Z)/16:3(7Z,10Z,13Z))
  omega-3 desaturase (18:2(9Z,12Z)/16:3(7Z,10Z,13Z)) (MGDG), rxn34978; not balanced as written (CPDFORMERROR)
4 NADPH + O2 + Oxidizedferredoxin + Monogalactosyldiacylglycerol (1-(9Z,12Z)-octadecadienoyl,2-(4Z,7Z,10Z)-hexadecatrienoyl, 18:2(9Z,12Z)/16:3(4Z,7Z,10Z)) <=> 2 H2O + 4 NADP + Reducedferredoxin + Monogalactosyldiacylglycerol (1-(9Z,12Z)-octadecadienoyl,2-(4Z,7Z,10Z,13Z)-hexadecatetraenoyl, 18:2(9Z,12Z)/16:4(4Z,7Z,10Z,13Z))
  omega-3 desaturase (18:2(9Z,12Z)/16:4(4Z,7Z,10Z,13Z)), rxn34979; not balanced as written (CPDFORMERROR)